Tsx (MGI:MGI:108118)
GO-CAM causal activity model. Organism: Mus musculus.

Annotated activities:
- Tsx acts causally upstream of or within male gonad development [mutant phenotype: PMID 21912526]
- Tsx acts causally upstream of or within fertilization [mutant phenotype: PMID 21912526]
- Tsx has no recorded molecular function [no data found: GO_REF:0000015]
- Tsx acts causally upstream of or within adult behavior [mutant phenotype: PMID 21912526]
Other statements:
- Tsx (located in cytoplasm (part of male germ cell)) [direct assay: PMID 9882475]
- Tsx (located in cytoplasm) [direct assay: PMID 21539824]
- Tsx (located in nucleus (part of Sertoli cell)) [direct assay: PMID 9882475]
- Tsx (located in nucleus (part of male germ cell)) [direct assay: PMID 9882475]